Phytocassane biosynthesis

Organism: Oryza sativa
Source: Plant Reactome R-OSA-1119583; GO: diterpene phytoalexin biosynthetic process (GO:0051502)

Part of: Secondary metabolism

phytocassane biosynthesis
Developed by Gramene.org
References, PMID: 17872948

Steps in order:

Step 1. ent-copalyl diphosphate->ent-cassa-12,15-diene+diphosphate
Ent-copalyl diphosphate is converted to ent-cassa-12,15-diene by enzymatic activity of ent-cassa-12,15-diene synthase.
Reaction: ent-copalyl diphosphate → ent-cassa-12,15-diene + PPi
Location: cytosol
Enzyme or catalyst: ent-Cassadiene synthase (LOC_OS02G36140.1) (KSL7), ent-cassa-12,15-diene synthase activity (EC 4.2.3.28)
Where:
  ent-copalyl diphosphate = 5beta,9alpha,10alpha-labda-8(20),13-dien-15-yl diphosphate
References, PMID: 17872948
Next: step 2

Step 2. ent-cassa-12,15-diene->ent-cassa-12,15-diene-3alpha-ol
Reaction: ent-cassa-12,15-diene → ent-cassa-12,15-diene-3alpha-ol
Location: cytosol
Next: step 3

Step 3. ent-cassa-12,15-diene-3alpha-ol->ent-cassa-12,15-diene-3alpha-ol-11-keto
Reaction: ent-cassa-12,15-diene-3alpha-ol → ent-cassa-12,15-diene-3alpha-ol-11-keto
Location: cytosol
Where:
  ent-cassa-12,15-diene-3alpha-ol-11-keto = 11-oxo-ent-cassa-12,15-dien-3alpha-ol
Next: step 4, step 7

Step 4. ent-cassa-12,15-diene-3alpha-ol-11-keto->phytocassane C
Reaction: ent-cassa-12,15-diene-3alpha-ol-11-keto → phytocassane C
Location: cytosol
Next: step 5, step 6

Step 5. phytocassane C->phytocassane E
Reaction: phytocassane C → phytocassane E
Location: cytosol

Step 6. phytocassane C->phytocassane B
Reaction: phytocassane C → phytocassane B
Location: cytosol

Step 7. ent-cassa-12,15-diene-3alpha-ol-11-keto->ent-cassa-12,15-diene-2,3alpha-ol-11-keto
Reaction: ent-cassa-12,15-diene-3alpha-ol-11-keto → ent-cassa-12,15-diene-2,3alpha-ol-11-keto
Location: cytosol
Next: step 10, step 9, step 8

Step 8. ent-cassa-12,15-diene-2,3alpha-ol-11-keto->phytocassane B
Reaction: ent-cassa-12,15-diene-2,3alpha-ol-11-keto → phytocassane B
Location: cytosol

Step 9. ent-cassa-12,15-diene-2,3alpha-ol-11-keto->phytocassane D
Reaction: ent-cassa-12,15-diene-2,3alpha-ol-11-keto → phytocassane D
Location: cytosol

Step 10. ent-cassa-12,15-diene-2,3alpha-ol-11-keto->phytocassane A
Reaction: ent-cassa-12,15-diene-2,3alpha-ol-11-keto → phytocassane A
Location: cytosol

Participating genes (1): KSL7